ubiquinone biosynthesis protein COQ9
KEGG ortholog K18587
Symbol: COQ9

Diseases:
Coenzyme Q10 deficiency (H00999)

Functional classification:
KEGG Orthology (KO) > Not Included in Pathway or Brite > Unclassified: metabolism > Cofactor metabolism

Genes in model organisms:
Homo sapiens (human): COQ9
Mus musculus (house mouse): Coq9
Drosophila melanogaster (fruit fly): Coq9
Saccharomyces cerevisiae (budding yeast): COQ9
Arabidopsis thaliana (thale cress): AT1G19140
Rattus norvegicus (rat): Coq9
Danio rerio (zebrafish): coq9
Schizosaccharomyces pombe (fission yeast): coq9
Oryza sativa japonica (Japanese rice): 4333072

Cross-references:
COG: COG5590

References:
Johnson A et al. COQ9, a new gene required for the biosynthesis of coenzyme Q in Saccharomyces cerevisiae. J Biol Chem 280:31397-404 (2005) doi:10.1074/jbc.M503277200
